Glycosylation in health and disease
Glycosylation in health and disease. Colin Reily, et al. Nat Rev Nephrol. 2019 Jun;15(6):346-366. PMC6590709, F2

N-glycan synthesis is initiated in the endoplasmic reticulum (ER) by the en bloc transfer of a lipid-glycan precursor (that is, glucose (Glc)3 mannose (Man)9N-acetylglucosamine (GlcNAc)2 bound to dolichol phosphate) to Asp by the multisubunit oligosaccharyltransferase (OST). The glucose residues are sequentially removed by two α-glucosidases (α-Glc I–II) and an initial Man residue is removed by the ER α-mannosidase (ER α-Man). After a quality-control checkpoint, the glycoprotein moves to the Golgi apparatus for additional trimming by α-mannosidase I and II (α-Man I–II) and further glycan modifications. A cis-to-trans distribution of glycosidases and transferases — GlcNAc-transferase I–IV (GnT-I–IV), β1,4 galactosyltransferases (Gal-T), α2,3 sialyltransferase (α2,3, Sialyl-T) and α2,6 sialyltransferase (α2,6 Sialyl-T) — facilitates further processing by these carbohydrate-modifying enzymes to create a plethora of N-glycoforms that often terminate with sialic acid moieties. The final site-specific N-glycan composition is affected by the expression levels of glycosyltransferases, the accessibility of the glycoprotein glycosylation sites and the length of time during which the glycoprotein remains in the ER and Golgi apparatus. Gal, galactose.
